Candidate Homo sapiens genes, from OCR of the figure and alias matching: C2, C3, MASP1, MASP2, C1S, C4B, C6, C7, CD59

Caption: Activation pathways of the complement system and complement regulatory proteins. Three pathways of activation of the complement system (the classical, alternative and lectin pathways), their convergence on a common pathway, and the components of each pathway are depicted. The effect of different complement regulatory proteins is shown as dashed lines.Abbreviations: MBL, mannan-binding lectin; MASP1/2, MBL-associated serine protease 1 and 2; C1INH, C1 inhibitor; C4bBP, C4b binding protein, DAF, decay accelerating factor, CR-1, complement receptor 1.
Paper: Anticomplement therapy. Prathit A Kulkarni, et al. Biologics. 2008 Dec;2(4):671-685. PMC2727911, Figure 1
Pathway figure: Activation pathways of the complement system and complement regulatory proteins
